Automatic matches of the figure's words to Homo sapiens gene names (unchecked): SOCS3, TNF, RHEB, TSC2, MTOR

Caption: Mammalian target of rapamycin (mTOR) is an important checkpoint kinase that transmits signals related to amino-acid sufficiency and protein synthesis. A hyperactive mTOR pathway has been associated with increased signalling induced by the unfolded-protein response (UPR) and with the activation of JUN N-terminal kinase (JNK), which can lead to increased inflammation and insulin resistance through serine phosphorylation of insulin receptor substrate 1 (IRS1). Inflammation can further activate mTOR, through IκB kinase (IKK)-mediated phosphorylation of tuberous sclerosis complex 1 (TSC1), as can the UPR through the induction of activating transcription factor 6 (ATF6; not shown). This leads to a vicious inflammatory cycle in metabolically stressed cells. The UPR and IKK activation can also lead to leptin resistance through the induction of polypyrimidine tract-binding protein 1β (PTB1β) and suppressor of cytokine signalling 3 (SOCS3), respectively. 4EBP1, eukaryotic translation-initiation factor 4E-binding protein 1; GβL, G-protein β-subunit-like protein; IκB, inhibitor of nuclear factor-κB; mTORC2, mTOR complex 2; RAPTOR, regulatory associated protein of mTOR; RHEB, RAS homology enriched in brain; S6K1, ribosomal protein S6 kinase 1; TNF, tumour-necrosis factor.
Paper: Nutrient sensing and inflammation in metabolic diseases. Gökhan S. Hotamisligil, et al. Nat Rev Immunol. ;8(12):923. PMC2814543, Figure 4
Pathway figure: Nutrient sensing and inflammation in metabolic diseases
